Regulation of blood-brain barrier permeability enabled by wt1a Drer
GO-CAM causal activity model. Organism: Danio rerio.
Gene products: wt1a

Activities:
1. activity of wt1a [mutant phenotype: PMID 35087838]
   is causally upstream of or within regulation of blood-brain barrier permeability [mutant phenotype: PMID 35087838]
Other statements:
- molecular_function
- regulation of blood-brain barrier permeability
- wt1a